DDX19A (DEAD (Asp-Glu-Ala-As) box polypeptide 19A)
Signalling relations curated in SPIKE. Organism: Homo sapiens.

- Interacts with: MDFI (IP) [PMID 16189514, 16713569]; MIF4GD (Y2H) [PMID 16189514, 17145710]